Left side:
- hexadecanoate: CHEBI:7896; formula C16H31O2, charge -1; SMILES CCCCCCCCCCCCCCCC(=O)[O-]
- reduced [NADPH--hemoprotein reductase]: GENERIC:11964; reactive part FMNH2 (CHEBI:57618)
- O2 [dioxygen]: CHEBI:15379; formula O2, charge 0; SMILES O=O
Right side:
- 9-hydroxyhexadecanoate [9-hydroxypalmitate]: CHEBI:195420; formula C16H31O3, charge -1; SMILES CCCCCCCC(O)CCCCCCCC(=O)[O-]
- oxidized [NADPH--hemoprotein reductase]: GENERIC:11965; reactive part FMN (CHEBI:58210)
- H2O [water]: CHEBI:15377; formula H2O, charge 0; SMILES O
- H(+) [hydron]: CHEBI:15378; formula H, charge 1; SMILES [H+]
Reaction SMILES (left to right): CCCCCCCCCCCCCCCC(=O)[O-].CC1=C(C)C=C2C(=C1)NC1=C(NC(=O)NC1=O)N2C[C@H](O)[C@H](O)[C@H](O)COP(=O)([O-])[O-].O=O>>CCCCCCCC(O)CCCCCCCC(=O)[O-].CC1=C(C)C=C2C(=C1)/N=C1/C(=O)[N-]C(=O)N=C1N2C[C@H](O)[C@H](O)[C@H](O)COP(=O)([O-])[O-].[H]O[H].[H+]
Status: approved, chemically balanced.

Enzymes curated in Swiss-Prot (1 proteins, 1 organisms):
- Aspergillus terreus (strain NIH 2624 / FGSC A1156): CYP505E3, Self-sufficient cytochrome P450 monooxygenase CYP505E3 (Q0D1W9; physiological direction left-to-right; experimental; PMID:36607403)

Literature: PMID:32147902

These participants make up RHEA:76791: hexadecanoate + reduced [NADPH--hemoprotein reductase] + O2 = 9-hydroxyhexadecanoate + oxidized [NADPH--hemoprotein reductase] + H2O + H(+)
